MNXR159318: 2-lysophosphatidylcholine O-acyl transferase (16:0/20:5(5Z,8Z,11Z,14Z,17Z))

Reaction: 1-16:0-2-lysophosphatidylcholine + (5Z,8Z,11Z,14Z,17Z)-eicosapentaenoyl-CoA = Phosphatidylcholine(16:0/20:5(5Z,8Z,11Z,14Z,17Z)) + CoA
Not balanced or not checked.
Compounds:
- 1-16:0-2-lysophosphatidylcholine (MNXM1091649; biggM:1agpc160)
- (5Z,8Z,11Z,14Z,17Z)-eicosapentaenoyl-CoA (MNXM1105681; chebi:73862), C41H60N7O17P3S, charge -4, SMILES CC/C=C\C/C=C\C/C=C\C/C=C\C/C=C\CCCC(=O)SCCNC(=O)CCNC(=O)[C@H](O)C(C)(C)COP(=O)([O-])OP(=O)([O-])OC[C@H]1O[C@@H](N2C=NC3=C2N=CN=C3N)[C@H](O)[C@@H]1OP(=O)([O-])[O-]
- Phosphatidylcholine(16:0/20:5(5Z,8Z,11Z,14Z,17Z)) (MNXM1093729; biggM:pc160205n3)
- CoA (MNXM727276; chebi:57287), C21H32N7O16P3S, charge -4, SMILES CC(C)(COP(=O)([O-])OP(=O)([O-])OC[C@H]1O[C@@H](N2C=NC3=C2N=CN=C3N)[C@H](O)[C@@H]1OP(=O)([O-])[O-])[C@@H](O)C(=O)NCCC(=O)NCCS

The same reaction in each source database:
- BiGG LPCAT_PALM_EPA_sn2_c (2-lysophosphatidylcholine O-acyl transferase (16:0/20:5(5Z,8Z,11Z,14Z,17Z))): Coenzyme A + Phosphatidylcholine(16:0/20:5(5Z,8Z,11Z,14Z,17Z)) = Timnodonyl coenzyme A + 1-16:0-2-lysophosphatidylcholine
